MNXR169219: reaction in the MetaNetX namespace

Reaction: 1,2-dioctanoyl-3-O-beta-D-galactosyl-sn-glycerol (MNXM162613) + H2O (WATER) = 2-octanoyl-3-O-beta-D-galactosyl-sn-glycerol (MNXM163154) + H(+) (MNXM1) + octanoate (MNXM750)
Mass and charge balanced.
Compounds:
- 1,2-dioctanoyl-3-O-beta-D-galactosyl-sn-glycerol (MNXM162613; chebi:90453), C25H46O10, charge 0, SMILES CCCCCCCC(=O)OC[C@H](CO[C@@H]1O[C@H](CO)[C@H](O)[C@H](O)[C@H]1O)OC(=O)CCCCCCC
- H2O (WATER; mnx:WATER), H2O, charge 0, SMILES [H]O[H]
- 2-octanoyl-3-O-beta-D-galactosyl-sn-glycerol (MNXM163154; chebi:90481), C17H32O9, charge 0, SMILES CCCCCCCC(=O)O[C@H](CO)CO[C@@H]1O[C@H](CO)[C@H](O)[C@H](O)[C@H]1O
- H(+) (MNXM1; mnx:PROTON), H, charge 1, SMILES [H+]
- octanoate (MNXM750; chebi:25646), C8H15O2, charge -1, SMILES CCCCCCCC(=O)[O-]

The same reaction in each source database:
- Rhea 48456: 1,2-dioctanoyl-3-O-beta-D-galactosyl-sn-glycerol + H2O = 2-octanoyl-3-O-beta-D-galactosyl-sn-glycerol + octanoate + H(+)
